Pathway figure: A potato plant’s response to weak light and exogenous Ca2+
Paper: Physiological and Transcriptomic Analyses Elucidate That Exogenous Calcium Can Relieve Injuries to Potato Plants (Solanum tuberosum L.) under Weak Light. Jinfeng Hou, et al. Int J Mol Sci. 2019 Oct;20(20):5133. PMC6829426, Figure 13
Automatic matches of the figure's words to Homo sapiens gene names (unchecked): CAT, CIT, C2

Caption: A putative model of a potato plant’s response to weak light and exogenous Ca2+. PHY responds to the light signal of the environment, induces a series of actions (ZH vs. RH) in weak light; exogenous Ca2+ interfered in the light signal pathway, induces some opposite actions (RH vs. RC) and relieves partial injuries to the potato under weak light. Italics represent genes, the red arrows indicate up-regulation or increased content, and the green arrows indicate down-regulation or decreased content.
